Pathway figure: Underlying pathological mechanism of ferroptosis in the development of cardiovascular disease
Paper: The underlying pathological mechanism of ferroptosis in the development of cardiovascular disease. Li-Li Zhang, et al. Front Cardiovasc Med. 2022;9:964034. PMC9393259, F2
Possible Homo sapiens genes, matched automatically to the figure's text: TLR4, MYD88, IL1B

Caption: The role of DAMPs released from ferroptotic CMs in inflammation. The release of DAMPs from ferroptotic cells activates the downstream NF-κB inflammatory pathway through the TLR and RAGE receptors of inflammatory cells, leading to the production of inflammatory factors (e.g., NF-κB, IL-6, IFN-γ, TNF-α, and IL-1β) which were also produced due to the increase of ROS to induce more CMs ferroptosis. In addition, ECs respond to DAMPs via TLR4 receptors and release chemokines to promote more inflammatory cells entering the myocardial microenvironment. CM, cardiomyocyte; ROS, reactive oxygen species; DAMP, damage-associated molecular pattern; HMGB, high mobility group box; RAGE, receptor for advanced glycation end products; TLR, Toll-like receptors; MEK, mitogen-activated protein kinase kinase; NF-κB, nuclear factor-kappa B; NLRP, NOD-like receptor thermal protein domain associated protein; NLRC, NLR family CARD domain containing; MyD88, myeloid differentiation factor 88; IL, interleukin; TRIF, TIR-domain-containing adapter-inducing interferon-β; IFN, interferon; EC, endothelial cell.
